FOXK2 (forkhead box K2)
Signalling relations curated in SPIKE. Organism: Homo sapiens.

Upstream: ATM regulates (effect not stated) FOXK2 by phosphorylation [Matsuoka 2007, PMID 17525332]
Interacts with: CHD3 (Y2H) [PMID 17145710]